SynGO synapse annotation of Slc29a1
GO-CAM causal activity model. Organism: Rattus norvegicus.
Rationale: The equilibrative nucleoside transporter (ENT)1 is expressed at synapses. Pre-embedding immunoperoxidase and -immunogold labelling demonstrates the presence of ENT1 immunoreactivity in some postsynaptic terminals (Fig 3F, G). The specificity of the antibody used (anti-rENT1227-290) was tested by ELISA, Western Blotting and IHC (Fig. 1).. Experimental description: Wistar rats (bred in-house) were given a lethal dose of Sagatal
Gene products: Slc29a1

Annotated activities:
1. activity of Slc29a1 [electron microscopy, immunodetection assay, microscopy: PMID 16226730]
   occurs in: postsynapse (part of spinal cord) [PMID 16226730]

2. activity of Slc29a1 [electron microscopy, immunodetection assay, microscopy: PMID 16226730]
   occurs in: postsynapse (part of dorsal root ganglion) [PMID 16226730]